Organism: Homo sapiens
Source: OmniPath curated transcription factor targets

Targets, with the resources that list them (1):
- IRF4 (interferon regulatory factor 4): SIGNOR; PMID 22025054

Transcription factor: KDM6B (lysine demethylase 6B)
